Progressive ankylosis protein homolog (gene ANKH, UniProt Q9HCJ1, HMDBP02776, locus 5p15.1); also called ANK

Organism: Homo sapiens
Location: Membrane; Multi-pass membrane protein (Probable)
General function: Involved in phosphate transmembrane transporter activity
Specific function: Regulates intra- and extracellular levels of inorganic pyrophosphate (PPi), probably functioning as PPi transporter
Domains: ANKH (PF07260)

Associated metabolites:
Calcium

Gene Ontology:
Component: cell part; membrane part; intrinsic to membrane; integral to membrane
Function: transmembrane transporter activity; substrate-specific transmembrane transporter activity; ion transmembrane transporter activity; anion transmembrane transporter activity; inorganic anion transmembrane transporter activity; phosphate transmembrane transporter activity; transporter activity
Process: ion transport; inorganic anion transport; anion transport; phosphate transport; establishment of localization; transport

References:
PMID 14702039, PMID 15489334, PMID 12975309, PMID 10997877, PMID 10894769, PMID 11326338, PMID 11326272, PMID 12297987, PMID 12297989, PMID 13130483